(20S)-ginsenoside F2 (cpd40819) in ModelSEED biochemistry

formula C42H72O13, charge 0; SMILES CC(C)=CCCC(C)(O[C@@H]1O[C@H](CO)[C@@H](O)[C@H](O)[C@H]1O)[C@H]1CC[C@]2(C)[C@@H]1[C@H](O)C[C@@H]1[C@@]3(C)CC[C@H](O[C@@H]4O[C@H](CO)[C@@H](O)[C@H](O)[C@H]4O)C(C)(C)[C@@H]3CC[C@]12C; InChIKey SWIROVJVGRGSPO-JBVRGBGGSA-N

Synonyms: 3beta,20-bis(beta-D-glucopyranosyloxy)dammar-24-en-12beta-ol

ChEBI 77145

Formed in:
- UDP-glucose + (20S)-ginsenoside Rh2 <=> UDP + H+ + (20S)-ginsenoside F2 (rxn54385)
- UDP-glucose + (20S)-ginsenoside C-K <=> UDP + H+ + (20S)-ginsenoside F2 (rxn54386)
Consumed in:
- UDP-glucose + (20S)-ginsenoside F2 <=> UDP + H+ + ginsenoside Rd (rxn54389)